Nicotinamide-nucleotide amidohydrolase PncC (pncC, PA3618)

Organism: Pseudomonas aeruginosa PAO1
General function: pyridine nucleotide biosynthetic process
Specific function: Has nicotinamidemononucleotide (NMN) aminohydrolase activity, not active on other substrates.

Pathways
Nicotinate and nicotinamide metabolism (pae00760)

Metabolites
Ammonia; Ammonium; Nicotinamide ribotide; NMN; Water

Gene Ontology
Function: nicotinamide-nucleotide amidase activity; pyridine nucleotide biosynthetic process